EC 1.3.3.10: tryptophan alpha,beta-oxidase

Other names: L-tryptophan 2',3'-oxidase; L-tryptophan alpha,beta-dehydrogenase
Class: Oxidoreductases (EC 1.-.-.-) > Acting on the CH-CH group of donors (EC 1.3.-.-) > With oxygen as acceptor (EC 1.3.3.-)
Reaction catalysed:
- L-tryptophan + O2 = alpha,beta-didehydrotryptophan + H2O2
Rhea reactions: L-tryptophan + O2 = alpha,beta-didehydrotryptophan + H2O2 (RHEA:19901)
Comments:
- The enzyme from Chromobacterium violaceum is specific for tryptophan derivatives possessing its carboxyl group free or as an amide or ester, and an unsubstituted indole ring.
- Also catalyzes the alpha,beta dehydrogenation of L-tryptophan side chains in peptides.
- The product of the reaction can hydrolyze spontaneously to form indolepyruvate.
- Formerly EC 1.4.3.17.
